Organism: Homo sapiens

Regulation collected from pathway and interaction resources:
SRC (Proto-oncogene tyrosine-protein kinase Src) activates [this gene product] [DOMINO, RLIMS-P, SIGNOR, SPIKE, iPTMnet; PMID 17474147, 16079136, 26280531]
PRKG2 (cGMP-dependent protein kinase 2) inhibits [this gene product] [SIGNOR, iPTMnet; PMID 21347269]
Signalling regulators without a cited paper, each inhibits [this gene product]: PTPRA [Wang]
AR (Androgen receptor) regulates transcription of [this gene product] [HTRIdb; PMID 20610535]
HIF1A (Hypoxia-inducible factor 1-alpha) regulates transcription of [this gene product] [HTRIdb; PMID 19828020]
SP1 (Transcription factor Sp1) induces transcription of [this gene product] [GEREDB, JASPAR, TRRUST, DoRothEA confidence A; PMID 19471099]
hsa-miR-1-3p targets the mRNA of [this gene product] [miRTarBase, miRecords; PMID 18458081, 19136465]
hsa-miR-133a-3p targets the mRNA of [this gene product] [miRTarBase; PMID 18458081, 19136465]
Small molecules without a cited paper, each acts on [this gene product]: 449171, 82146 [CancerDrugsDB]
Phosphorylation at Tyr476 by SRC [RLIMS-P, SIGNOR; PMID 16079136, 26280531]
Phosphorylation at Ser668 by PRKG2 [SIGNOR; PMID 21347269]
Binding partners, no direction known: ABL1 [DOMINO, SPIKE; PMID 17474147]; FYN [DOMINO, SPIKE; PMID 17474147]; HCN1 [HINT, HPRD, Lit-BM-17; PMID 11133998, 12034718, 12928435, 37207277]; [this gene product] [HINT, IntAct, Lit-BM-17; PMID 12034718, 22006928]; HCN4 [HINT, HPRD; PMID 12928435, 33961781]

Intercellular roles and location: intracellular, ion channel, peripheral, plasma membrane, receptor, transmembrane, transporter

Target: HCN2
Identifier: Q9UL51
Protein name: Potassium/sodium hyperpolarization-activated cyclic nucleotide-gated channel 2